Ligand: JNK inhibitor VIII
Type: synthetic organic

Targets:
- mitogen-activated protein kinase 10 [MAPK10] (inhibitor, inhibition; pKi 7.3; human; PMID 16759099)
- mitogen-activated protein kinase 8 [MAPK8] (inhibitor, inhibition; pKi 8.7; human; PMID 16759099)
- mitogen-activated protein kinase 9 [MAPK9] (inhibitor, inhibition; pKi 8.4; human; PMID 16759099)